Reaction: myo-inositol + Ciceritol = alpha-D-galactosyl-(1->3)-1D-myo-inositol + galactopinitol A
Mass and charge balanced.
Compounds:
- myo-inositol (MNXM1105941; chebi:17268), C6H12O6, charge 0, SMILES O[C@H]1[C@H](O)[C@@H](O)[C@H](O)[C@@H](O)[C@H]1O
- Ciceritol (MNXM16702; chebi:191970), C19H34O16, charge 0, SMILES CO[C@H]1[C@H](O)[C@@H](O[C@H]2O[C@H](CO[C@H]3O[C@H](CO)[C@H](O)[C@H](O)[C@H]3O)[C@H](O)[C@H](O)[C@H]2O)[C@@H](O)[C@H](O)[C@@H]1O
- alpha-D-galactosyl-(1->3)-1D-myo-inositol (MNXM1371206; chebi:17505), C12H22O11, charge 0, SMILES OC[C@H]1O[C@H](O[C@@H]2[C@@H](O)[C@H](O)[C@@H](O)[C@H](O)[C@@H]2O)[C@H](O)[C@@H](O)[C@H]1O
- galactopinitol A (MNXM17987; chebi:139380), C13H24O11, charge 0, SMILES CO[C@H]1[C@H](O)[C@@H](O[C@H]2O[C@H](CO)[C@H](O)[C@H](O)[C@H]2O)[C@@H](O)[C@H](O)[C@@H]1O

The same reaction in each source database:
- ModelSEED: Galactinol + O-alpha-D-galactopyranosyl-(1->2)-4-O-methyl-chiro-inositol = L-Inositol + O-alpha-D-galactopyranosyl-(1->6)-O-alpha-D-galactopyranosyl-(1->2)-4-O-methyl-chiro-inositol

Names: RXN-8279.c
EC numbers: 2.4.1.-
Source identifiers: ModelSEED rxn24746
MetaNetX MNXR197114
